# sgrR-sroA-thiBPQ

Organism: Escherichia coli K-12 MG1655
Source: RegulonDB 14.5
Location: 72229-77299, reverse strand
Promoter sequences: the transcription start is the capital letter

Genes in order:
1. sgrR (b0069): DNA-binding transcriptional dual regulator SgrR
2. sroA (b4762): small RNA SroA
3. thiB (b0068): thiamine ABC transporter periplasmic binding protein
4. thiP (b0067): thiamine ABC transporter membrane subunit
5. thiQ (b0066): thiamine ABC transporter ATP binding subunit

Transcription units:
- sgrR, sroA, thiB, thiP, thiQ, from promoter sgrRp (sigma70), start -39 from sgrR, sequence aactgacgcatggggcacccccttgcttcatcgttaggaattattgacttaatatagggaAaataaaattgctgtcttttg; activated by DksA, ppGpp; repressed by SgrR. Weak evidence, PMID 17209026, 15522088.
- sroA, from promoter sroAp, start -128 from thiB, sequence gtggtttgcgccaccggatccatgattgctggttgataacaaaatcactacactaacgccGttctcaacggggtgccacgc. Strong evidence, PMID 14602901.
- thiB, thiP, thiQ, from promoter sroAp, start -128 from thiB, sequence gtggtttgcgccaccggatccatgattgctggttgataacaaaatcactacactaacgccGttctcaacggggtgccacgc. Weak evidence, PMID 12376536.
